Epitestosterone
Homo sapiens, Comparative Toxicogenomics Database, MeSH D004845

Interactions in context:
- ALPP protein results in increased chemical synthesis of Epitestosterone (PMID 1495895)
